uncharacterized protein
KEGG ortholog K06935
